MNXR182939: D-Glucoside glucohydrolase

Reaction: alpha-D-glucose (MNXM1105027) + ROH (MNXM162349) = D-Glucoside (MNXM731053) + H2O (WATER)
Not balanced or not checked.
Compounds:
- alpha-D-glucose (MNXM1105027; chebi:17925), C6H12O6, charge 0, SMILES OC[C@H]1O[C@H](O)[C@H](O)[C@@H](O)[C@@H]1O
- ROH (MNXM162349; keggC:C01335), H4O*, charge 0, SMILES [H]O[*]([H])([H])[H]
- D-Glucoside (MNXM731053; seedM:cpd01240), C6H11O6*, charge 0, SMILES [*]OC1O[C@H](CO)[C@@H](O)[C@H](O)[C@H]1O
- H2O (WATER; mnx:WATER), H2O, charge 0, SMILES [H]O[H]

The same reaction in each source database:
- ModelSEED rxn39403 (D-Glucoside glucohydrolase): H2O + D-Glucoside = ROH + alpha-D-Glucose
